# Interleukin-23-receptor complex
Organism: Mus musculus
Complex Portal accession: CPX-389
Also called: IL23-receptor complex; IL-23-receptor complex

Receptor complex that activates and stimulates proliferation of a wide range of lymphocytes, in particular memory T cells and Th17 cells. The IL23 ligand complex (CPX-3293) binds the receptors chains Il12rb1 and Il23r which are associated with the kinases Tyk2 and Jak2, respectively. Transphosphorylation of Il23r and the JAK-family kinases initiates the JAK-STAT signaling cascade via phosphorylation and heterodimerisation of STAT3 and STAT4 (P42227/P42228). This ultimately leads to the activation of transcription of interferon-gamma or Interleukin-17.

Properties: Receptor subunits probably only bind each other once interleukin-12 dimer binds receptor subunits.

Gene Ontology: plasma membrane (GO:0005886); positive regulation of interleukin-17 production (GO:0032740); positive regulation of interferon-gamma production (GO:0032729); interleukin-23 receptor activity (GO:0042020); positive regulation of NK T cell proliferation (GO:0051142); immune response (GO:0006955); interleukin-23 receptor complex (GO:0072536); positive regulation of T cell proliferation (GO:0042102); positive regulation of T-helper 17 type immune response (GO:2000318); positive regulation of JAK-STAT cascade (GO:0046427)

Components:
Il12b processed chain (Interleukin-12 subunit beta, UniProt P43432-PRO_0000010933), 1 copy
Il12rb1 processed chain (Interleukin-12 receptor subunit beta-1, UniProt Q60837-PRO_0000010918), 1 copy
Jak2 (Tyrosine-protein kinase JAK2, UniProt Q62120)
Il23r processed chain (Interleukin-23 receptor, UniProt Q8K4B4-PRO_0000268663), 1 copy
Il23a processed chain (Interleukin-23 subunit alpha, UniProt Q9EQ14-PRO_0000259489), 1 copy
Tyk2 (Non-receptor tyrosine-protein kinase TYK2, UniProt Q9R117)

Evidence: biological system reconstruction evidence based on inference from background scientific knowledge used in manual assertion (ECO:0005547)
References: PMID 25516297, PMID 19088061, PMID 11114383, PMID 16482511, PMID 7638186, PMID 7722452, PMID 12023369